Participants:
- a (3R)-3-[(carboxymethyl)amino]fatty acid [(3R)-3-[(carboxylmethyl)amino]fatty acid zwitterion(1−)]: CHEBI:193080; formula C5H7NO4R, charge -1; SMILES *[C@H](CC(=O)[O-])[NH2+]CC(=O)[O-]
- 2-oxoglutarate [2-oxoglutarate(2−)]: CHEBI:16810; formula C5H4O5, charge -2; SMILES O=C([O-])CCC(=O)C(=O)[O-]
- O2 [dioxygen]: CHEBI:15379; formula O2, charge 0; SMILES O=O
- a (3R)-3-{[carboxy(hydroxy)methyl]amino}fatty acid [(3R)-3-{[carboxy(hydroxy)methyl]amino}fatty acid zwitterion(1−)]: CHEBI:193082; formula C5H7NO5R, charge -1; SMILES *[C@H](CC(=O)[O-])[NH2+]C(O)C(=O)[O-]
- succinate [succinate(2−)]: CHEBI:30031; formula C4H4O4, charge -2; SMILES O=C([O-])CCC(=O)[O-]
- CO2 [carbon dioxide]: CHEBI:16526; formula CO2, charge 0; SMILES O=C=O
Reaction SMILES (left to right): *[C@H](CC(=O)[O-])[NH2+]CC(=O)[O-].O=C([O-])CCC(=O)C(=O)[O-].O=O>>*[C@H](CC(=O)[O-])[NH2+]C(O)C(=O)[O-].O=C([O-])CCC(=O)[O-].O=C=O
Status: approved, chemically balanced.

Enzymes curated in Swiss-Prot (5 proteins, 5 organisms):
- Mycobacterium bovis (strain ATCC BAA-935 / AF2122/97): BQ2027_MB0100, (3R)-3-[(carboxymethyl)amino]fatty acid oxygenase/decarboxylase (P67756; physiological direction left-to-right; by similarity)
- Mycobacterium marinum (strain ATCC BAA-535 / M): mmaE, (3R)-3-[(carboxymethyl)amino]fatty acid oxygenase/decarboxylase (B2HKM3; physiological direction left-to-right; by similarity)
- Mycobacterium tuberculosis (strain ATCC 25618 / H37Rv): Rv0097, (3R)-3-[(carboxymethyl)amino]fatty acid oxygenase/decarboxylase (P9WG83; physiological direction left-to-right; by similarity)
- Mycobacterium tuberculosis (strain CDC 1551 / Oshkosh): MT0106, (3R)-3-[(carboxymethyl)amino]fatty acid oxygenase/decarboxylase (P9WG82; physiological direction left-to-right; by similarity)
- Streptomyces coeruleorubidus: ScoE, (3R)-3-[(carboxymethyl)amino]fatty acid oxygenase/decarboxylase (A0A3B6UEU3; physiological direction left-to-right; curator inference; PMID:32074393, PMID:33361191)

Literature: PMID:29906336, PMID:28634299, PMID:33361191

These participants make up RHEA:74939: a (3R)-3-[(carboxymethyl)amino]fatty acid + 2-oxoglutarate + O2 = a (3R)-3-{[carboxy(hydroxy)methyl]amino}fatty acid + succinate + CO2
Cross-references: MetaCyc RXN-22673
Comment: RHEA:74939 part of RHEA:74931
General form of 1 reaction(s):
- (3R)-3-[(carboxymethyl)amino]butanoate + 2-oxoglutarate + O2 = (3R)-3-{[carboxy(hydroxy)methyl]amino}butanoate + succinate + CO2 (RHEA:74947)
